an oxidized N-(1-deoxy-D-fructos-1-yl)amine (cpd45156) in ModelSEED biochemistry

formula C7H13NO5R, charge 1; SMILES */C=[NH+]/CC(=O)[C@@H](O)[C@H](O)[C@H](O)CO

MetaCyc CPD-25253

Formed in:
- O2 + an N-(1-deoxy-D-fructos-1-yl)amine <=> H2O2 + an oxidized N-(1-deoxy-D-fructos-1-yl)amine (rxn59667)
Consumed in:
- H2O + an oxidized N-(1-deoxy-D-fructos-1-yl)amine <=> H+ + Aldehydes + (1-deoxy-D-fructos-1-yl)amine (rxn60429)